Pathway figure: BCAA metabolism in liver and muscle
Paper: Branched Chain Amino Acid Supplementation: Impact on Signaling and Relevance to Critical Illness. John S. A. Mattick, et al. Wiley Interdiscip Rev Syst Biol Med. ;5(4):449-460. PMC4482218, F1

Caption: BCAA metabolism in liver and muscle. BCAAs absorbed from the gut reach the liver where they are taken up and play various signaling and protein synthetic roles. The BCAA catabolic pathway takes place within mitochondria, and consists of two major steps: reversible transamination with alpha-ketoglutarate to form BCKAs, followed by irreversible decarboxylation to form CoA compounds which enter the TCA cycle. The transamination step catalyzed by branched chain aminotransferase (BCAT) mostly occurs in muscle because this is where BCAT expression is highest. On the other hand, BCKA decarboxylation, catalyzed by branched chain ketoacid dehydrogenase (BCKDH), as well as later steps leading to complete oxidation, occur mainly in liver ().
